Ortholog: regulatory factor X 5
KEGG ortholog K08061
Symbol: RFX5

[Pathways]
Antigen processing and presentation (map04612)
Tuberculosis (map05152)
Primary immunodeficiency (map05340)

[Diseases]
MHC class II deficiency (H00985)

[Functional classification]
KEGG Orthology (KO) > Brite Hierarchies > Protein families: genetic information processing > Transcription factors
Transcription factors > Eukaryotic type > Other basic domains > RF-X

[Genes in model organisms]
Homo sapiens (human): RFX5
Mus musculus (house mouse): Rfx5
Rattus norvegicus (rat): Rfx5
Danio rerio (zebrafish): rfx5

[References]
Villard J et al. A functionally essential domain of RFX5 mediates activation of major histocompatibility complex class II promoters by promoting cooperative binding between RFX and NF-Y. Mol Cell Biol 20:3364-76 (2000) doi:10.1128/mcb.20.10.3364-3376.2000
